Regulated operon: ytrP
Organism: Bacillus subtilis 168
Source: DBTBS 4.1

Genes
Genes Synonyms Direction Genome position Function COG ID
ytrP
- 3033696..3035435 COG2199T

Operon evidence: Genome analysis
Reference: Genbank AF008220

Promoters

No Data

Terminator

Terminator sequence Absolute position Position from stop codon Free energy [kcal/mol] Downstream of
AAAAAGCCCAAAACGATATCAGTTTTGGGCTTTTATATTACTGCG
     >>>>>>>>>       <<<<<<<<<
3033666..3033690
6..30
-16.1
ytrP
